MNXR108323: vitamin K:oxidized-dithiothreitol oxidoreductase

Reaction: (4R,5R)-1,2-dithiane-4,5-diol + Vitamin K + H2O = Vitamin K epoxide + L-1,4-dithiothreitol
Not balanced or not checked.
Compounds:
- (4R,5R)-1,2-dithiane-4,5-diol (MNXM1105777; chebi:42147), C4H8O2S2, charge 0, SMILES O[C@H]1CSSC[C@@H]1O
- Vitamin K (MNXM4872; keggC:C01628), C11H7O2*, charge 0, SMILES [*]C1=C(C)C(=O)C2=C(C=CC=C2)C1=O
- H2O (WATER; mnx:WATER), H2O, charge 0, SMILES [H]O[H]
- Vitamin K epoxide (MNXM169418; keggC:C16711), C11H7O3*, charge 0, SMILES [*]C12OC1(C)C(=O)C1=C(C=CC=C1)C2=O
- L-1,4-dithiothreitol (MNXM735884; chebi:42106), C4H10O2S2, charge 0, SMILES O[C@@H](CS)[C@@H](O)CS
EC numbers: 1.17.4.4 (vitamin-K-epoxide reductase (warfarin-sensitive))

The same reaction in each source database:
- KEGG R03645 (vitamin K:oxidized-dithiothreitol oxidoreductase): Vitamin K + Oxidized dithiothreitol + H2O <=> Vitamin K epoxide + Dithiothreitol
- ModelSEED rxn39412 (Vitamin K:oxidized-dithiothreitol oxidoreductase): H2O + Oxidized dithiothreitol + Vitamin K = Dithiothreitol + Vitamin K epoxide
